Pathway: L-arginine degradation via ADI pathway
Organism: Bacillus cereus (strain G9842)

Class: Amino-acid degradation

Sub-pathway: carbamoyl phosphate from L-arginine
Step 1 of 2: Arginine deiminase, gene arcA (BCG9842_B4898), UniProt B7IV32, EC 3.5.3.6
  L-arginine + H2O = L-citrulline + NH4(+) [RHEA:19597]
  Location: Cytoplasm
  Evidence for the pathway: by sequence model
